Organism: Pseudomonas aeruginosa PAO1
Location: Cytoplasmic
General function: RNA processing, positive regulation of transporter activity, response to antibiotic, response to drug
Specific function: RNA ligase activity

## Gene Ontology
Function: RNA ligase activity
Process: RNA processing; positive regulation of transporter activity; response to antibiotic; response to drug

Protein: ArmZ (armZ, PA5471)